Pathway: L-arginine biosynthesis
Organism: Staphylococcus aureus (strain COL)

Class: Amino-acid biosynthesis

Regulator: Arginine repressor, gene argR (SACOL1565), UniProt Q5HFQ1
  Location: Cytoplasm
  Function: Regulates arginine biosynthesis genes.

Sub-pathway: L-ornithine and N-acetyl-L-glutamate from L-glutamate and N(2)-acetyl-L-ornithine (cyclic)
Step 1 of 1: Arginine biosynthesis bifunctional protein ArgJ, gene argJ (SACOL0168), UniProt Q5HJJ0, EC 2.3.1.35, 2.3.1.1
  N(2)-acetyl-L-ornithine + L-glutamate = N-acetyl-L-glutamate + L-ornithine [RHEA:15349]
  L-glutamate + acetyl-CoA = N-acetyl-L-glutamate + CoA + H(+) [RHEA:24292]
  Location: Cytoplasm
  Function: Catalyzes two activities which are involved in the cyclic version of arginine biosynthesis: the synthesis of N-acetylglutamate from glutamate and acetyl-CoA as the acetyl donor, and of ornithine by transacetylation between N(2)-acetylornithine and glutamate.
  Evidence for the pathway: by sequence model

Sub-pathway: N(2)-acetyl-L-ornithine from L-glutamate
Step 1 of 4: Arginine biosynthesis bifunctional protein ArgJ, gene argJ (SACOL0168), UniProt Q5HJJ0, EC 2.3.1.35, 2.3.1.1
  N(2)-acetyl-L-ornithine + L-glutamate = N-acetyl-L-glutamate + L-ornithine [RHEA:15349]
  L-glutamate + acetyl-CoA = N-acetyl-L-glutamate + CoA + H(+) [RHEA:24292]
  Location: Cytoplasm
  Evidence for the pathway: by sequence model
Step 2 of 4: Acetylglutamate kinase, gene argB (SACOL0167), UniProt Q5HJJ1, EC 2.7.2.8
  N-acetyl-L-glutamate + ATP = N-acetyl-L-glutamyl 5-phosphate + ADP [RHEA:14629]
  Location: Cytoplasm
  Evidence for the pathway: by sequence model
Step 3 of 4: N-acetyl-gamma-glutamyl-phosphate reductase, gene argC (SACOL0169), UniProt Q5HJI9, EC 1.2.1.38
  N-acetyl-L-glutamate 5-semialdehyde + phosphate + NADP(+) = N-acetyl-L-glutamyl 5-phosphate + NADPH + H(+) [RHEA:21588]
  Location: Cytoplasm
  Evidence for the pathway: by sequence model

Sub-pathway: carbamoyl phosphate from bicarbonate
Step 1 of 1: Carbamoyl phosphate synthase small chain, gene carA (SACOL1214), UniProt Q5HGN0, EC 6.3.5.5
  hydrogencarbonate + L-glutamine + 2 ATP + H2O = carbamoyl phosphate + L-glutamate + 2 ADP + phosphate + 2 H(+) [RHEA:18633]
  L-glutamine + H2O = L-glutamate + NH4(+) [RHEA:15889]
  Function: Small subunit of the glutamine-dependent carbamoyl phosphate synthetase (CPSase). CPSase catalyzes the formation of carbamoyl phosphate from the ammonia moiety of glutamine, carbonate, and phosphate donated by ATP, constituting the first step of 2 biosynthetic pathways, one leading to arginine and/or urea and the other to pyrimidine nucleotides. The small subunit (glutamine amidotransferase) binds and cleaves glutamine to supply the large subunit with the substrate ammonia.
  Evidence for the pathway: by sequence model
Step 1 of 1: Carbamoyl phosphate synthase large chain, gene carB (SACOL1215), UniProt Q5HGM9, EC 6.3.4.16, 6.3.5.5
  hydrogencarbonate + L-glutamine + 2 ATP + H2O = carbamoyl phosphate + L-glutamate + 2 ADP + phosphate + 2 H(+) [RHEA:18633]
  hydrogencarbonate + NH4(+) + 2 ATP = carbamoyl phosphate + 2 ADP + phosphate + 2 H(+) [RHEA:18029]
  Cofactors: Mg(2+), Mn(2+)
  Function: Large subunit of the glutamine-dependent carbamoyl phosphate synthetase (CPSase). CPSase catalyzes the formation of carbamoyl phosphate from the ammonia moiety of glutamine, carbonate, and phosphate donated by ATP, constituting the first step of 2 biosynthetic pathways, one leading to arginine and/or urea and the other to pyrimidine nucleotides. The large subunit (synthetase) binds the substrates ammonia (free or transferred from glutamine from the small subunit), hydrogencarbonate and ATP and carries out an ATP-coupled ligase reaction, activating hydrogencarbonate by forming carboxy phosphate which reacts with ammonia to form carbamoyl phosphate.
  Evidence for the pathway: by sequence model

Sub-pathway: L-arginine from L-ornithine and carbamoyl phosphate
Step 1 of 3: Ornithine carbamoyltransferase, gene argF (SACOL1181), UniProt Q5HGR3, EC 2.1.3.3
  carbamoyl phosphate + L-ornithine = L-citrulline + phosphate + H(+) [RHEA:19513]
  Location: Cytoplasm
  Function: Reversibly catalyzes the transfer of the carbamoyl group from carbamoyl phosphate (CP) to the N(epsilon) atom of ornithine (ORN) to produce L-citrulline.
Step 2 of 3: Argininosuccinate synthase, gene argG (SACOL0964), UniProt Q5HHC4, EC 6.3.4.5
  L-citrulline + L-aspartate + ATP = 2-(N(omega)-L-arginino)succinate + AMP + diphosphate + H(+) [RHEA:10932]
  Location: Cytoplasm
  Evidence for the pathway: by sequence model
Step 3 of 3: Argininosuccinate lyase, gene argH (SACOL0963), UniProt Q5HHC5, EC 4.3.2.1
  2-(N(omega)-L-arginino)succinate = fumarate + L-arginine [RHEA:24020]
  Location: Cytoplasm
  Evidence for the pathway: by sequence model
